Transport systems of one family in the Transporter Classification Database (α-Type Channels).

Monkeypox virus (Mpox virus; Mpkv) viroporin of 49 aas and 1 N-terminal TMS. It forms an oligomeric transmembrane pore that transports ions (Basu et al. 2023).
Example: Viroporin of Monkeypox virus
Substrates: ion
Protein: WBK62766.1 - C20.5L - Monkeypox virus - 1 TMS

IMV protein (putatie viroporin) of 49 aas and 1 N-terminal TMS.
Example: IMV protein of NY_014 poxvirus
Protein: YP_009408433.1 - IMV protein - NY_014 poxvirus - 1 TMS

IMV protein of 49 aas and 1 N-terminal TMS.
Example: IMV protein of Raccoonpox virus
Substrates: ion
Protein: YP_009143361.1 - IMV protein - Raccoonpox virus - 1 TMS

Together, these records describe The C20.5L Viroporin (C20.5L-VP) Family (TC 1.A.142).